Curated chemical-gene interactions, Comparative Toxicogenomics Database
Organism: Homo sapiens

The compound binds to protein:
- HTR1A (PMID 12023549)

Interactions in context:
- the compound binds to and results in decreased activity of HTR1A protein (PMID 22050051)

Compound: 1,2-benzisothiazol-3(2H)-one, 2-(4-(4-(7-chloro-2,3-dihydro-1,4-benzodioxin-5-yl)-1-piperazinyl)butyl)-, 1,1-dioxide (MeSH C106973)
